# Slc6a1+Gad2
Organism: Mus musculus

Receptors in cell-cell communication lists:
1. Gabbr1 (Gamma-aminobutyric acid type B receptor subunit 1): listed by CellChatDB v2; GABA-B signalling; non-protein signaling; PMID 32871173, 30541966
2. Gabbr2 (Gamma-aminobutyric acid type B receptor subunit 2): listed by CellChatDB v2; GABA-B signalling; non-protein signaling; PMID 32871173, 30541966
3. Gabra1+Gabrb2: listed by CellChatDB v2; GABA-A signalling; non-protein signaling; PMID 34417930, 23038269
4. Gabra1+Gabrb2+Gabrd: listed by CellChatDB v2; GABA-A signalling; non-protein signaling; PMID 34417930, 23038269
5. Gabra1+Gabrb2+Gabrg2: listed by CellChatDB v2; GABA-A signalling; non-protein signaling; PMID 34417930, 23038269
6. Gabra1+Gabrb3: listed by CellChatDB v2; GABA-A signalling; non-protein signaling; PMID 34417930, 23038269
7. Gabra1+Gabrb3+Gabrg2: listed by CellChatDB v2; GABA-A signalling; non-protein signaling; PMID 34417930, 23038269
8. Gabra2+Gabrb3+Gabrg2: listed by CellChatDB v2; GABA-A signalling; non-protein signaling; PMID 34417930, 23038269
9. Gabra3+Gabrb3+Gabre: listed by CellChatDB v2; GABA-A signalling; non-protein signaling; PMID 34417930, 23038269
10. Gabra3+Gabrb3+Gabrg2: listed by CellChatDB v2; GABA-A signalling; non-protein signaling; PMID 34417930, 23038269
11. Gabra3+Gabrb3+Gabrq: listed by CellChatDB v2; GABA-A signalling; non-protein signaling; PMID 34417930, 23038269
12. Gabra4+Gabrb2+Gabrd: listed by CellChatDB v2; GABA-A signalling; non-protein signaling; PMID 34417930, 23038269
13. Gabra4+Gabrb3+Gabrd: listed by CellChatDB v2; GABA-A signalling; non-protein signaling; PMID 34417930, 23038269
14. Gabra4+Gabrb3+Gabrg2: listed by CellChatDB v2; GABA-A signalling; non-protein signaling; PMID 34417930, 23038269
15. Gabra5+Gabrb3+Gabrg2: listed by CellChatDB v2; GABA-A signalling; non-protein signaling; PMID 34417930, 23038269
16. Gabra6+Gabrb3+Gabrd: listed by CellChatDB v2; GABA-A signalling; non-protein signaling; PMID 34417930, 23038269
17. Gabra6+Gabrb3+Gabrg2: listed by CellChatDB v2; GABA-A signalling; non-protein signaling; PMID 34417930, 23038269